PTPN18: pathway-derived functional interactions
Reactome functional interaction network. Organism: Homo sapiens.

- PTPN18 is functionally linked, without direction, to [same complex, shared input] EGF, EGFR, ERBB2.